1 reaction in ModelSEED biochemistry, ordered through shared intermediates.

1. S-Adenosyl-L-methionine + Luteolin <=> S-Adenosyl-homocysteine + H+ + Chrysoeriol
  S-Adenosyl-L-methionine:5,7,3',4'-tetrahydroxyflavone 3'-O-methyltransferase, rxn02561; EC 2.1.1.42

These steps belong to the MetaCyc pathway chrysoeriol biosynthesis.
Classes: Flavonol Biosynthesis; Flavonoid Biosynthesis; Phenylpropanoid Derivative Biosynthesis; Secondary Metabolite Biosynthesis
Contained in: tricin biosynthesis